RHEA:18173: octopamine dehydratase

Enzyme classification: EC 4.2.1.87, octopamine dehydratase
Equation: (R)-octopamine = (4-hydroxyphenyl)acetaldehyde + NH4(+)
Left side:
- (R)-octopamine [(2R)-4-(2-ammonio-1-hydroxyethyl)phenol]: CHEBI:141486; formula C8H12NO2, charge 1; SMILES [NH3+]C[C@H](O)c1ccc(O)cc1
Right side:
- (4-hydroxyphenyl)acetaldehyde: CHEBI:15621; formula C8H8O2, charge 0; SMILES O=CCc1ccc(O)cc1
- NH4(+) [ammonium]: CHEBI:28938; formula H4N, charge 1; SMILES [NH4+]
Reaction SMILES (left to right): [NH3+]C[C@H](O)C1=CC=C(O)C=C1>>[H]C(=O)CC1=CC=C(O)C=C1.[H][N+]([H])([H])[H]
Status: approved, chemically balanced.
Gene Ontology function: GO:0050202 octopamine dehydratase activity
Cross-references: MetaCyc OCTOPAMINE-DEHYDRATASE-RXN; KEGG R03358
Comment: In nature, p-octopamine is believed to exist in only one stereoisomeric form, the R-form (PMID:24654910).

Literature: PMID:24654910, PMID:3034855
